Hepatotoxicity
Key event 1291, AOP-Wiki

Level of organisation: Cellular
Upstream events: Perturbation of cholesterol; Glutathione homeostasis

Part of:
- Perturbation of cholesterol and glutathione homeostasis leading to hepatotoxicity: Integrated multi-OMICS approach for building AOP (AOP 209, as adverse outcome)